fluorene degradation II (MetaCyc pathway; reactions matched in BKMS-react)

1. Fluorene + Oxygen + NADH + H+ <=> Fluoren-9-ol + NAD+ + H2O
   enzyme:  (EC 1.14.12); naphthalene 1,2-dioxygenase (EC 1.14.12.12); carbazole 1,9a-dioxygenase (EC 1.14.12.22);  (EC 1.14.13)
   note: 9-fluorenone-3,4-dioxygenase: DbfA; natural substrates
   ids: KEGG R05422; MetaCyc FLUORENE-OXYGENASE-RXN; BRENDA BS412059_WOP
2. Fluorene + Oxygen + NADH + H+ <=> (+)-(3S,4R)-cis-3,4-Dihydroxy-3,4-dihydrofluorene + NAD+
   enzyme:  (EC 1.14.12); naphthalene 1,2-dioxygenase (EC 1.14.12.12)
   note: natural substrates
   ids: KEGG R05423; MetaCyc RXN-2482
Gene names in square brackets are Swiss-Prot proteins with that EC number.